Reaction: CDP-L-ribitol (MNXM1092685) + DTDP-N-acetylviosamine (MNXM1092927) + UDP-N-acetyl-alpha-D-galactosamine (MNXM1100890) + Undecaprenyl diphospho N-acetyl-glucosamine (MNXM1363753) = Periplasmic O antigen group O:56 repeat unit on undecaprenyl diphosphate carrier (MNXM1094375) + 2 UDP (MNXM1102128) + CDP (MNXM1102191)
Not balanced or not checked.

The same reaction in each source database:
- BiGG: CDP C9H12N3O11P2 + 2 UDP C9H11N2O12P2 + Periplasmic O antigen group O:56  repeat unit on undecaprenyl diphosphate carrier = Undecaprenyl diphospho N-acetyl-glucosamine + UDP-N-acetyl-D-galactosamine + CDP-ribitol + DTDP-N-acetylviosamine

Names: O antigen group O:56 repeat unit synthesis by glycosyltransferase reactions (lumped)

Source identifiers: BiGG GTLOA56
MetaNetX MNXR157950
